Reaction: H2O + D-Tyrosinamide <-> NH3 + D-Tyrosine (SABIO-RK)

Ochrobactrum anthropi: In linear amides (EC 3.5.1), daaA (Q9LCC8). Source: Gene cloning, nucleotide sequencing, and purification and characterization of the D-stereospecific amino-acid amidase from Ochrobactrum anthropi SV3 (PMID 10727942).
  - H2O + D-Tyrosinamide => D-Tyrosine + NH3; recombinant; pH 8, 30 °C; Vmax 0.00555 mol s^-1 g^-1, Km(D-Tyrosinamide) 0.0005 M